EC 2.7.7.6: DNA-directed RNA polymerase (BRENDA) (part 10 of 10)
Reaction: nucleoside triphosphate + RNAn = diphosphate + RNAn+1

Protein in Saccharolobus solfataricus P2: rpo1N (Q980R2), rpo1C (P58192), rpo2 (Q980R1), rpo3 (P95989), rpo7 (Q980A3), Q9UXD9, rpo8 (Q980L5), rpo5 (Q980Q9), rpo6 (Q97ZJ9), rpo11 (Q980K0), rpo10 (Q980Z8), rpo12 (Q97ZX7), rpo13 (Q980B8) (Q980R2: subunit A', P58192: subunit A'', Q980R1: subunit B, P95989: subunit D, Q980A3: subunit E', Q9UXD9: subunit F, Q980L5: subunit G, Q980Q9: subunit H, Q97ZJ9: subunit K, Q980K0: subunit L, Q980Z8: subunit N, Q97ZX7: subunit P, Q980B8: subunit 13) [Hirata 2008]
Natural substrates and products in Saccharolobus solfataricus P2: nucleoside triphosphate + RNAn -> diphosphate + RNAn+1 [Hirata 2008]

Protein in Saccharolobus shibatae B12: rpo1N (B8YB53), rpo2 (B8YB55), rpo1C (B8YB54), rpo3 (B8YB56), rpo7 (B8YB57), rpo4 (B8YB58), rpo8 (B8YB59), rpo5 (B8YB60), rpo6 (B8YB61), rpo13 (B8YB65), rpo11 (B8YB62), rpo10 (B8YB63), rpo12 (B8YB64) (13-subunit enzyme) [Wojtas 2011, Korkhin 2009]; rpo1N (B8YB53) [Wojtas 2012b]

Protein in Desulfurococcus mucosus 07: studied in [Prangishvilli 1982]
Substrates and products in Desulfurococcus mucosus 07: nucleoside triphosphate + RNAn -> diphosphate + RNAn+1 (DNA-template dependent reaction. T7 DNA and the plasmid PBR322 are by far the best templates. P2, T4 and T5 DNA are weak templates) [Prangishvilli 1982]

Protein in Thermoproteus tenax DSM 2078: studied in [Prangishvilli 1982]
Substrates and products in Thermoproteus tenax DSM 2078: nucleoside triphosphate + RNAn -> diphosphate + RNAn+1 (DNA-template dependent reaction. The enzyme transcribes phiH DNA as efficiently and T4 DNA as weakly as the Sulfolobus enzyme but T7 DNA even better than phiH DNA) [Prangishvilli 1982]

Protein in Saccharomyces cerevisiae JB740: derivative of strain GRF167 [Buck 2016]
Substrates and products in Saccharomyces cerevisiae JB740: quantitative reverse transcriptase-PCR expression analysis [Buck 2016]

Protein in Pseudomonas putida WCS358: studied in [Jovcic 2008]

Protein in Shewanella violacea DSS12: a deep-sea piezophilic bacterium, genes rpoE2 and rpoE3 [Kawano 2009]

Protein in Saccharomyces cerevisiae yBC-10: studied in [Domecq 2010]

Protein in 'Asclepias syriaca' phytoplasma Milkweed yellows: rpoB (S5ZC84), rpoB (S5ZYX9) (rpoB (S5ZC84): beta-subunit; gene rpoB, Asclepias syriaca from Virginia, USA; rpoB (S5ZYX9): beta-subunit; gene rpoB, Asclepias syriaca from New York, USA) [Valiunas 2013]

Protein in 'Capsicum annuum' phytoplasma Candidatus Phytoplasma solani: rpoB (S5ZID9) (beta-subunit; gene rpoB, Capsicum annum from Serbia) [Valiunas 2013]

Protein in 'Catharanthus roseus' phytoplasma Maryland aster yellows: rpoB (S5ZYX4) (beta-subunit; gene rpoB, Catharanthus roseus from Maryland, USA) [Valiunas 2013]

Protein in 'Euphorbia pulcherrima' phytoplasma Poinsettia branch-inducing: rpoB (S6A6J2) (beta-subunit; gene rpoB, Euphorbia pulcherrima from USA) [Valiunas 2013]

Protein in 'Fragaria x ananassa' phytoplasma Candidatus Phytoplasma fragariae: rpoB (S5ZYY2) (beta-subunit; gene rpoB, Fragaria x ananassa from Lithuania) [Valiunas 2013]

Protein in 'Gomphocarpus physocarpus' phytoplasma Candidatus Phytoplasma australiense: rpoB (B1VAM6) (beta-subunit; gene rpoB, Gomphocarpus physocarpus from Australia) [Valiunas 2013]

Protein in 'Heracleum sosnowskyi' phytoplasma Heracleum yellows: rpoB (S5ZQZ8) (beta-subunit; gene rpoB, Heracleum sosnowskyi from Lithuania) [Valiunas 2013]

Protein in 'Lactuca sativa' phytoplasma AYWB: rpoB (Q2NJ15) (beta-subunit; gene rpoB, Lactuca sativa from Ohio, USA) [Valiunas 2013]

Protein in 'Lycopersicon esculentum' phytoplasma Tomato big bud: rpoB (S5ZIB8) (beta-subunit; gene rpoB, Lycopersicon esculentum from Arkansas, USA) [Valiunas 2013]

Protein in 'Lycopersicon esculentum' phytoplasma Tomato yellows: rpoB (S5ZQY2) (beta-subunit; gene rpoB, Lycopersicon esculentum from Japan) [Valiunas 2013]

Protein in 'Malus domestica' phytoplasma Candidatus Phytoplasma mali: rpoB (S6A6J3) (beta-subunit; gene rpoB, Malus domestica from Germany) [Valiunas 2013]

Protein in 'Oenothera biennis' phytoplasma Oenothera biennis yellows: rpoB (S5ZYX7) (beta-subunit; gene rpoB, Oenothera biennis from Lithuania) [Valiunas 2013]

Protein in 'Poa pratensis' phytoplasma Poa stunt: rpoB (S5ZIC5) (beta-subunit; gene rpoB, Poa pratensis from Lithuania) [Valiunas 2013]

Protein in 'Prunus persica' phytoplasma Canada peach X-disease: rpoB (S5ZQY9) (beta-subunit; gene rpoB, Prunus persica from Canada) [Valiunas 2013]

Protein in 'Spiraea sp.' phytoplasma Spiraea stunt: rpoB (S5ZID2) (beta-subunit; gene rpoB, Spiraea sp. from New York, USA) [Valiunas 2013]

Protein in 'Stellaria media' phytoplasma Chickweed yellows: S5ZC79 (beta-subunit; gene rpoB, Stellaria media from Lithuania) [Valiunas 2013]

Protein in 'Trifolium repens' phytoplasma Clover phyllody: rpoB (S6A6J1) (beta-subunit; gene rpoB, Trifolium repens from Canada) [Valiunas 2013]

Protein in 'Zea mays' phytoplasma Maize bushy stunt: rpoB (S5ZC71) (beta-subunit; gene rpoB, Zeamays from Mexico) [Valiunas 2013]

Protein in Candidatus Phytoplasma mali AT: rpoB (B3QZH0) (beta-subunit; gene rpoB, Malus domesticus from Germany) [Valiunas 2013]

Protein in Onion yellows phytoplasma OY-M: rpoB (Q6YQW3) (beta-subunit; gene rpoB, Chrysanthemum coronarium from Japan) [Valiunas 2013]

Protein in Peanut witches'-broom phytoplasma Peanut witches-broom: A7XDR4 (beta-subunit; gene rpoB, Arachis hypogaea from China) [Valiunas 2013]

Protein in Saccharomyces cerevisiae GRY3019: studied in [Morrill 2016]

Protein in Saccharomyces cerevisiae y2423: studied in [Merkl 2014]

Protein in Vaccinia virus Western Reserve: OPG066 (P21603) (P21603: DNA-directed RNA polymerase 30 kDa polypeptide) [Mirzakhanyan 2017]

Protein in Escherichia coli K12: rpoC (P0A8T7), rpoB (P0A8V2), rpoA (P0A7Z4), rpoZ (P0A800) (P0A8T7: rpoC, DNA-directed RNA polymerase subunit beta, P0A8V2: rpoB, DNA-directed RNA polymerase subunit beta, P0A7Z4: rpoA, DNA-directed RNA polymerase subunit alpha, P0A800: rpoZ, DNA-directed RNA polymerase subunit omega) [Glyde 2018]

Protein in Mycobacterium tuberculosis ATCC 25618: rpoB (P9WGY9), rpoC (P9WGY7), rpoA (P9WGZ1), rpoZ (P9WGY5), sigA (P9WGI1) (P9WGY9: subunit beta, P9WGY7: subunit beta', P9WGZ1: subunit alpha, P9WGY5: omega subunit, P9WGI1: sigma factor SigA, the RNAP catalytic core consists of 2 alpha, 1 beta, 1 beta' and 1 omega subunit. When a sigma factor is associated with the core the holoenzyme is formed, which can initiate transcription) [Lilic 2020]

Protein in Mycolicibacterium smegmatis ATCC 700084: rpoA (A0QSL8), rpoB (P60281), rpoC (A0QS66), rpoZ (A0QWT1), sigA (A0QW02) (rpoA (A0QSL8), rpoB (P60281), rpoC (A0QS66), rpoZ (A0QWT1): A0QSL8: rpoA, subunit alpha, P60281: rpoB, subunit beta, A0QS66: rpoC, subunit beta', A0QWT1: rpoZ, subunit omega; rpoB (P60281), rpoC (A0QS66), rpoA (A0QSL8), rpoZ (A0QWT1), sigA (A0QW02): P60281: beta subunit, A0QS66: beta' subunit, A0QSL8: alpha subunit, A0QWT1: omega subunit, A0QW02: sigma factor The RNAP catalytic core consists of 2 alpha, 1 beta, 1 beta' and 1 omega subunit. When a sigma factor is associated with the core the holoenzyme is formed, which can initiate transcription) [Lilic 2020]

References:
[Jovcic 2008] Jovcic, B.; Bertani, I.; Venturi, V.; Topisirovic, L.; Kojic, M. 5' Untranslated region of the Pseudomonas putida WCS358 stationary phase sigma factor rpoS mRNA is involved in RpoS translational regulation (2008), J. Microbiol., 46, 56-61.
[Hirata 2008] Hirata, A.; Klein, B.J.; Murakami, K.S. The X-ray crystal structure of RNA polymerase from Archaea (2008), Nature, 451, 851-854.
[Kawano 2009] Kawano, H.; Takahashi, H.; Abe, F.; Kato, C.; Horikoshi, K. Identification and characterization of two alternative sigma factors of RNA polymerase in the deep-sea piezophilic bacterium Shewanella violacea, strain DSS12 (2009), Biosci. Biotechnol. Biochem., 73, 200-202.
[Domecq 2010] Domecq, C.; Kireeva, M.; Archambault, J.; Kashlev, M.; Coulombe, B.; Burton, Z.F. Site-directed mutagenesis, purification and assay of Saccharomyces cerevisiae RNA polymerase II (2010), Protein Expr. Purif., 69, 83-90.
[Wojtas 2011] Wojtas, M.; Peralta, B.; Ondiviela, M.; Mogni, M.; Bell, S.D.; Abrescia, N.G. Archaeal RNA polymerase: the influence of the protruding stalk in crystal packing and preliminary biophysical analysis of the Rpo13 subunit (2011), Biochem. Soc. Trans., 39, 25-30.
[Prangishvilli 1982] Prangishvilli, D.; Zillig, W.; Gierl, A.; Biesert, L.; Holz, I. DNA-dependent RNA polymerase of thermoacidophilic archaebacteria (1982), Eur. J. Biochem., 122, 471-477.
[Wojtas 2012b] Wojtas, M.N.; Mogni, M.; Millet, O.; Bell, S.D.; Abrescia, N.G. Structural and functional analyses of the interaction of archaeal RNA polymerase with DNA (2012), Nucleic Acids Res., 40, 9941-9952.
[Korkhin 2009] Korkhin, Y.; Unligil, U.M.; Littlefield, O.; Nelson, P.J.; Stuart, D.I.; Sigler, P.B.; Bell, S.D.; Abrescia, N.G. Evolution of complex RNA polymerases: the complete archaeal RNA polymerase structure (2009), PLoS Biol., 7, e100010.
[Valiunas 2013] Valiunas, D.; Jomantiene, R.; Davis, R.E. Evaluation of the DNA-dependent RNA polymerase beta-subunit gene (rpoB) for phytoplasma classification and phylogeny (2013), Int. J. Syst. Evol. Microbiol., 63, 3904-3914.
[Morrill 2016] Morrill, S.A.; Exner, A.E.; Babokhov, M.; Reinfeld, B.I.; Fuchs, S.M. DNA instability maintains the repeat length of the yeast RNA polymerase II C-terminal domain (2016), J. Biol. Chem., 291, 11540-11550.
[Merkl 2014] Merkl, P.; Perez-Fernandez, J.; Pilsl, M.; Reiter, A.; Williams, L.; Gerber, J.; Boehm, M.; Deutzmann, R.; Griesenbeck, J.; Milkereit, P.; Tschochner, H. Binding of the termination factor Nsi1 to its cognate DNA site is sufficient to terminate RNA polymerase I transcription in vitro and to induce termination in vivo (2014), Mol. Cell. Biol., 34, 3817-3827.
[Buck 2016] Buck, S.W.; Maqani, N.; Matecic, M.; Hontz, R.D.; Fine, R.D.; Li, M.; Smith, J.S. RNA polymerase I and Fob1 contributions to transcriptional silencing at the yeast rDNA locus (2016), Nucleic Acids Res., 44, 6173-6184.
[Mirzakhanyan 2017] Mirzakhanyan, Y.; Gershon, P.D. Multisubunit DNA-dependent RNA polymerases from Vaccinia Virus and other nucleocytoplasmic large-DNA viruses impressions from the age of structure (2017), Microbiol. Mol. Biol. Rev., 81, e00010-17 .
[Glyde 2018] Glyde, R.; Ye, F.; Jovanovic, M.; Kotta-Loizou, I.; Buck, M.; Zhang, X. Structures of bacterial RNA polymerase complexes reveal the mechanism of DNA loading and transcription initiation (2018), Mol. Cell, 70, 1111-1120 .
[Lilic 2020] Lilic, M.; Chen, J.; Boyaci, H.; Braffman, N.; Hubin, E.A.; Herrmann, J.; Mueller, R.; Mooney, R.; Landick, R.; Darst, S.A.; Campbell, E.A. The antibiotic sorangicin A inhibits promoter DNA unwinding in a Mycobacterium tuberculosis rifampicin-resistant RNA polymerase (2020), Proc. Natl. Acad. Sci. USA, 117, 30423-30432 .